Target: L-Tyrosine hydroxylase
Class: enzyme
Family: Amino acid hydroxylases; Catecholamine turnover
Genes: human TH; mouse Th; rat Th

Ligands:
Approved drug: alpha-methyltyrosine (inhibitor, inhibition, selective; human)
Approved drug: methyltyrosine (inhibitor, inhibition, non-selective; human)
α-propyldopacetamide (inhibitor, inhibition, selective; human)
3-chlorotyrosine (inhibitor, inhibition, selective; human)
3-iodotyrosine (inhibitor, inhibition, selective; human)